LRRC3-DT (Homo sapiens): relations recorded in Comparative Toxicogenomics Database

LRRC3-DT is affected by S-(1,2-dichlorovinyl)-L-cysteine [PMID 35811015]; lipopolysaccharide [PMID 35811015]; propofol [PMID 35238236].